HmgS regulon
Pseudoalteromonas haloplanktis TAC125, RegPrecise 3

Biological process: Tyrosine degradation
Regulator family: MarR
Regulator locus tag: PSHAb0339
Regulog: HmgS - Alteromonadales
Regulator type: Transcription factor
Regulation mode: repressor
Size: 3 genes in 2 operons
Method: comparative genomics reconstruction; positions are relative to the first gene's start codon

Regulated operons:
Operon hmgA-hmgB
  Site: TTGAAATTAGTCTCAC at -79 (score 5.7)
  hmgA (PSHAb0338): Homogentisate 1,2-dioxygenase (EC 1.13.11.5)
  hmgB (PSHAb0337): Maleylacetoacetate isomerase (EC 5.2.1.2)
Operon hmgS
  Site: GTGAGACTAATTTCAA at -103 (score 5.7)
  hmgS (PSHAb0339): Tyrosine degradation transcriptional activator, MarR family
